Organism: Paramecium bursaria Chlorella virus 1 (PBCV-1)

Member: Probable flavin-dependent thymidylate synthase, gene A674R, UniProt O41156, EC 2.1.1.148
  dUMP + (6R)-5,10-methylene-5,6,7,8-tetrahydrofolate + NADPH + H(+) = dTMP + (6S)-5,6,7,8-tetrahydrofolate + NADP(+) [RHEA:29043]
  Cofactors: FAD
  Evidence for the pathway: by similarity

Pathway: dTTP biosynthesis (pyrimidine metabolism) in Paramecium bursaria Chlorella virus 1 (PBCV-1).
